Pathway figure: Combining graph and flux-based structures to decipher phenotypic essential metabolites within metabolic networks
Paper: Combining graph and flux-based structures to decipher phenotypic essential metabolites within metabolic networks. Julie Laniau, et al. PeerJ. 2017;5:e3860. PMC5641430, Figure 5
Possible Homo sapiens genes, matched automatically to the figure's text: MUC1, WDTC1

Caption: In the Synecchocystis network, the production of Putrecine is assured by a pathway initiated in L-arginine at the expense of a direct alternative pathway from extra-cellular Putrecine. One interpretation is that the L-arginine pathway also allows the production of Ammonia. In this context, urea and agmathine are optimal-efficiency-PEMs but neither sustainability-PEMs nor producibility-PEMs.
